Schematic summarizing the “reprogramming” of polyamine metabolism by iron-depletion in: (A) SK-Mel-28 human melanoma and (B) MCF-7 human breast cancer cells
COUPLING OF THE POLYAMINE AND IRON METABOLISM PATHWAYS IN THE REGULATION OF PROLIFERATION: MECHANISTIC LINKS TO ALTERATIONS IN KEY POLYAMINE BIOSYNTHETIC AND CATABOLIC ENZYMES. Darius J. R. Lane, et al. Biochim Biophys Acta Mol Basis Dis. 2018 Sep;1864(9 Pt B):2793-2813. PMC6487307, F12

Iron depletion leads to: (1) alterations in the expression of c-Myc and p53, where iron-depletion decreases c-Myc expression in both cell-types, while decreasing expression of mutant p53 (SK-Mel-28) and increasing wild-type p53 (MCF-7); (2) changes in the expression of polyamine pathway proteins involved in catabolism/efflux and biosynthesis/uptake (increased protein expression is marked by red arrows, while decreased protein expression is marked by blue arrows); (3) conserved alterations in the expression of polyamine pathway proteins in SK-Mel-28 and MCF-7 cells, some of which are downstream of the changes in c-Myc and p53; (4) decreases in key polyamine metabolites, AdoMet and spermine, in SK-Mel-28 cells; and decreases in AdoMet, spermidine and spermine in MCF-7 cells; and (5) decreases in proliferation, which can be partially rescued by supplementation with putrescine and spermidine. Collectively, these data demonstrate that cellular iron levels are a potent regulator of polyamine metabolism at multiple levels. These results have crucial ramifications for understanding the integrated role of iron and polyamine metabolism in the proliferation of cancer cells. that cellular iron levels are a potent regulator of polyamine metabolism at multiple levels. These results have crucial ramifications for understanding the integrated role of iron and polyamine metabolism in the proliferation of cancer cells.

Candidate Homo sapiens genes, from OCR of the figure and alias matching: SAT1, ADI1, PAOX, AZIN1, AMD1, SMOX, SRM, SLC3A2, SLC22A16, SMS, E11S, ELL
